Caption: In the absence of Hh-ligands, Patched (Ptch, the receptor for Hh ligands) inhibits its co-receptor Smoothened (Smo), restricting Smo in endocytic vesicles at the base of the primary cilium where it is unable to activate the Glioma (Gli) family transcription factors, Gli1, Gli2 and Gli3, which are enriched in the top of this organelle. In this state, Gli proteins undergo phosphorylation by several kinases (PKA, GSK3, CSK), become ubiquitinated and are targeted to the proteasome where Gli1 and 2 are degraded and Gli3 is processed to a repressor (GliR), which then migrates to the nucleus and represses Hh-regulated genes. B) Binding of Hh ligands to Ptch induce its endocytation and permits Smo to migrate to the tips of primary cilia, where it inhibits the kinases (PKA, GSK3, CSK) and promotes Gli1, 2 and 3 activation; the activated Glis then enter the nucleus and induce transcription of Hh-target genes. C) When Schistosoma mansoni eggs are trapted in small portal tracts in the liver, they elicit a inflammatory response. The live myracid inside the egg produce a series of substances (SEA) that induce the production of Hh-ligands (Ihh and Shh) by marcophages. Those ligands act autocrinally inducing the alternative activation of macrophages and act as chemoattractants for monocytes. Hh-ligands derived from macrophages acts paracrinally on quiescent stellate cells (HSC) activating them to became myofibroblastic HSC that produce extracellular matrix and also secrete Hh-ligands. Hh also plays a important role in the vascular remodeling characteristic of schistosomiais, inducing activation of liver sinusoidal endothelial cells and angiogenesis.
Paper: Macrophage-derived Hedgehog Ligands Promotes Fibrogenic and Angiogenic Responses in Human Schistosomiasis mansoni. Thiago A. Pereira, et al. Liver Int. ;33(1):149-161. PMC3518740, F7
Pathway figure: Macrophage-derived Hedgehog Ligands Promotes Fibrogenic and Angiogenic Responses in Human Schistosomiasis mansoni
